Reaction: decanoate [side 1] = decanoate [side 2]
Mass and charge balanced. Transport between compartments.
Compounds:
- decanoate (MNXM1043; chebi:27689), C10H19O2, charge -1, SMILES CCCCCCCCCC(=O)[O-]

The same reaction in each source database:
- BiGG: Decanoate (n-C10:0) [cytosol] = Decanoate (n-C10:0) [extracellular]
- BiGG: Decanoate (n-C10:0) [endoplasmic reticulum] = Decanoate (n-C10:0) [cytosol]
- BiGG: Decanoate (n-C10:0) [periplasm] = Decanoate (n-C10:0) [extracellular]
- BiGG: Decanoate (n-C10:0) [model boundary] = Decanoate (n-C10:0) [extracellular]
- BiGG: Decanoate (n-C10:0) [peroxisome] = Decanoate (n-C10:0) [cytosol]
- ModelSEED: Decanoate [inside] = Decanoate [outside]
- ModelSEED: Decanoate [outside] = Decanoate [inside]
- VMH: Decanoate (n-C10:0) [extracellular] => Decanoate (n-C10:0) [cytosol]
- VMH: Decanoate (n-C10:0) [cytosol] => Decanoate (n-C10:0) [endoplasmic reticulum]

Names: Transport of Decanoate (n-C10:0) into the cell by diffusion; Transport of Decanoate (n-C10:0) into the E.R. by diffusion; Decanoate transport via diffusion (extracellular to periplasm); Decanoate (n-C10:0) exchange; Fatty acid peroxisomal transport; DCAtex; Decanoate transport via diffusion; Fatty acid permease; decanoate export; fatty acid transport; fatty acid peroxisomal transport; FA100tp; TRANS-RXNAVI-26408.ce.brachyexp.CPD-3617_CPD-3617

Source identifiers: BiGG DCATDc, BiGG DCATDr, BiGG DCAtex, BiGG EX_dca_e, BiGG FA100tp, ModelSEED rxn08314, ModelSEED rxn09855, ModelSEED rxn13159, VMH DCATDc, VMH DCATDr
MetaNetX MNXR97181
